Quinacetol sulfate
KEGG compound C18944
Also called: Quinacetol

## Properties
- Formula: (C11H9NO2)2. H2SO4
- Exact mass: 472.094
- Mol weight: 472.4678

## Classification
- Pesticides > Obsolete pesticides > Fungicides > Others

## Cross-references
- CAS: 57130-91-3
- PubChem: 124489616
- ChEBI: 82085
